Possible Homo sapiens genes, matched automatically to the figure's text: MTHFR, DHFR, HLA-DRB1

Caption: Metabolism pathway of capecitabine and 5-fluorouracil (5-FU). Abbreviations: 5-fluoro uracil (5-FU), Thymidine phosphorylase (TP), 5-fluorodeoxyuridine (FdUrd), thymidine kinase (TK), 5-10 methylene-tetrahydrofolate (5-10 CH2FH4), dihydrofolate (DHF), 5-methyltetrahydrofolate (5-CH3FH4), methionine synthase (MS), tetrahydrofolate (THF), dihydrofolate reductase (DHFR), 5-formyltetrahydrofolate (folinic-acid) (5-CHOFH4), and 5-10 methenyltetrahydrofolate (5-10 CH=FH4).
Paper: DPYD, TYMS and MTHFR Genes Polymorphism Frequencies in a Series of Turkish Colorectal Cancer Patients. Arsalan Amirfallah, et al. J Pers Med. 2018 Dec;8(4):45. PMC6313617, F1
Pathway figure: Metabolism pathway of capecitabine and 5-fluorouracil (5-FU)
